Type: protein
Organism: Homo sapiens

Curated causal relations that act on it:
- CEBPB (CCAAT/enhancer-binding protein beta) increases the expression of [this protein] by transcriptional regulation.
  Evidence (PMID 15652157; Homo sapiens): Collectively, these results identify transcriptionally important regions in the hRFC-C minimal promoter that include a GC-box and CCAAT-box, and suggest that cooperative interactions between Sp1 and C/EBP beta are essential for hRFC-C transactivation.
- SP1 (Transcription factor Sp1) increases the expression of [this protein] by transcriptional regulation (indirect).
  Evidence (PMID 15652157; Homo sapiens, Hep-G2 cell): Collectively, these results identify transcriptionally important regions in the hRFC-C minimal promoter that include a GC-box and CCAAT-box, and suggest that cooperative interactions between Sp1 and C/EBP beta are essential for hRFC-C transactivation.

Regulated entity: SLC19A1
Identifier: P41440
Protein name: Reduced folate transporter